peptidoglycan tripeptide-Lpp crosslink (cpd26004) in ModelSEED biochemistry

formula C42H66N9O22R4, charge -1; SMILES *[NH2+][C@H](*)C(=O)N[C@H](CCCCNC(=O)[C@H](CCC[C@@H]([NH3+])C(=O)[O-])NC(=O)CC[C@@H](NC(=O)[C@H](C)NC(=O)[C@@H](C)O[C@@H]1[C@@H](NC(C)=O)[C@@H](O*)O[C@H](CO)[C@H]1O[C@@H]1O[C@H](CO)[C@@H](O*)[C@H](O)[C@H]1NC(C)=O)C(=O)[O-])C(=O)[O-]

Synonyms: a peptidoglycan tripeptide crosslinked to murein lipoprotein

MetaCyc CPD0-1171

Formed in:
- peptidoglycan tetrapeptide, glycan chain 1 + EG10544-MONOMER <=> D-Alanine + peptidoglycan tripeptide-Lpp crosslink (rxn28717)
- CPD-17931 [inside] + a murein lipoprotein [outside] <=> D-Alanine [inside] + peptidoglycan tripeptide-Lpp crosslink [inside] (rxn57338)
Consumed in:
- H2O + peptidoglycan tripeptide-Lpp crosslink <=> a peptidoglycan internal segment with (L-alanyl-gamma-D-glutamyl-meso-2,6-diaminopimelate) tripeptide + a murein lipoprotein (rxn57426)